MNXR151954: adenylyl-molybdopterin:molybdate molybdate transferase (AMP-forming)

Reaction: Mo-molybdopterin (MNXM1104368) + AMP (MNXM728294) + H2O (WATER) = adenylyl-molybdopterin (MNXM1369016) + molybdic acid (MNXM726090)
Not balanced or not checked.
Compounds:
- Mo-molybdopterin (MNXM1104368; chebi:71302), C10H10MoN5O9PS2, charge -4, SMILES NC1=NC2=C(N[C@H]3C4=C(S[Mo-](=O)(=O)([O-])S4)[C@@H](COP(=O)([O-])[O-])O[C@H]3N2)C(=O)N1
- AMP (MNXM728294; chebi:456215), C10H12N5O7P, charge -2, SMILES NC1=NC=NC2=C1N=CN2[C@@H]1O[C@H](COP(=O)([O-])[O-])[C@@H](O)[C@H]1O
- H2O (WATER; mnx:WATER), H2O, charge 0, SMILES [H]O[H]
- adenylyl-molybdopterin (MNXM1369016; chebi:62727), C20H23N10O12P2S2, charge -3, SMILES NC1=NC2=C(N[C@H]3C(S)=C([S-])[C@@H](COP(=O)([O-])OP(=O)([O-])OC[C@H]4O[C@@H](N5C=NC6=C5N=CN=C6N)[C@H](O)[C@@H]4O)O[C@H]3N2)C(=O)N1
- molybdic acid (MNXM726090; chebi:25371), H2MoO4, charge 0, SMILES [H]O[Mo](=O)(=O)O[H]
EC numbers: 2.10.1.1 (molybdopterin molybdotransferase)

The same reaction in each source database:
- KEGG R09735 (adenylyl-molybdopterin:molybdate molybdate transferase (AMP-forming)): Adenylated molybdopterin + Molybdate <=> Molybdoenzyme molybdenum cofactor + AMP + H2O
